Class: G protein-coupled receptor

Members:
- D1 receptor: DRD1 (dopamine receptor D1)
- D2 receptor: DRD2 (dopamine receptor D2)
- D3 receptor: DRD3 (dopamine receptor D3)
- D4 receptor: DRD4 (dopamine receptor D4)
- D5 receptor: DRD5 (dopamine receptor D5)

Target family: Dopamine receptors